MNXR199771: reaction in the MetaNetX namespace

Reaction: (5S)-3-carboxymethyl-3,5-dihydroxy-6,6-dimethyl-3-acetyl-heptanoyl-[AprC acyl-carrier protein] (MNXM1562617) = (5S)-3-acetyl-6,6-dimethyl-5-hydroxy-hept-2-enoyl-[AprC acyl-carrier protein] (MNXM1562618) + H2O (WATER)
Mass and charge balanced.
EC numbers: 4.2.1.ca

The same reaction in each source database:
- MetaCyc RXN-23079: (5S)-3-carboxymethyl-3,5-dihydroxy-6,6-dimethyl-3-acetyl-heptanoyl-[AprC acyl-carrier protein] => (5S)-3-acetyl-6,6-dimethyl-5-hydroxy-hept-2-enoyl-[AprC acyl-carrier protein] + H2O
